Estrogen receptor (ESR1, UniProt P03372)

Organism: Homo sapiens

Function:
Nuclear hormone receptor. The steroid hormones and their receptors are involved in the regulation of eukaryotic gene expression and affect cellular proliferation and differentiation in target tissues. Can activate the transcriptional activity of TFF1

Reactions it takes part in:
4-Hydroxytamoxifen => Estrogen receptor
Endoxifen => Estrogen receptor
Estrogen receptor + Estrogen => [Estrogen receptor:Estrogen]
[Estrogen receptor:Estrogen] => [Estrogen receptor:Estrogen:Proline-, glutamic acid- and leucine-rich protein 1 (PELP1)]
[Estrogen receptor:Estrogen] + Proline-, glutamic acid- and leucine-rich protein 1 (PELP1) => [Estrogen receptor:Estrogen:Proline-, glutamic acid- and leucine-rich protein 1 (PELP1)]
[Estrogen receptor:Estrogen:Proline-, glutamic acid- and leucine-rich protein 1 (PELP1)] => Proto-oncogene tyrosine-protein kinase Src
Proto-oncogene tyrosine-protein kinase Src => [Estrogen receptor:Estrogen:Proline-, glutamic acid- and leucine-rich protein 1 (PELP1):Proto-oncogene tyrosine-protein kinase Src]
[Estrogen receptor:Estrogen:Proline-, glutamic acid- and leucine-rich protein 1 (PELP1):Proto-oncogene tyrosine-protein kinase Src] => ERK1, ERK2